glycohyodeoxycholic acid
Homo sapiens, Comparative Toxicogenomics Database, MeSH C043888

Interactions in context:
- [CYP3A4 protein results in increased hydroxylation of glycolithocholic acid] which results in increased abundance of glycohyodeoxycholic acid (PMID 36473578)
